# Thiamine disulfide, pyridoxine hydrochloride and hydroxocobalamin acetate
KEGG drug D04904
Also called: Dai medine (TN)

[Properties]
Component: Thiamine disulfide, Pyridoxine hydrochloride, Hydroxocobalamin acetate

[Efficacy]
Supplement (B vitamin complex)

[Interactions]
DDI search

[Classification]
Therapeutic category of drugs in Japan > 3  Agents affecting metabolism > 31  Vitamins > 317  Multivitamin preparations > 3179  Others

[Comment]
Therapeutic category: 3179
Product: D04904<JP>

[Cross-references]
PubChem: 17398213
